# UDPglucose:lipopolysaccharide glucosyltransferase
KEGG reaction R01994

Equation:
UDP-glucose + Lipopolysaccharide <=> UDP + D-Glucosyllipopolysaccharide

Compounds:
* UDP (C00015, C9H14N2O12P2)
* UDP-glucose (C00029, C15H24N2O17P2)
* Lipopolysaccharide (C00338)
* D-Glucosyllipopolysaccharide (C03859)

Substrate-product pairs:
* UDP / UDP-glucose (RC00005)

Enzymes:
* lipopolysaccharide glucosyltransferase I (EC 2.4.1.58)
* (EC 2.4.1.-)

Orthologs:
* UDP-glucose/galactose:(glucosyl)LPS alpha-1,2-glucosyl/galactosyltransferase (waaR, waaT, K03276): E. coli waaJ
* UDP-glucose:(galactosyl)LPS alpha-1,2-glucosyltransferase (waaJ, rfaJ, K03279)
